Type: protein
Organism: Homo sapiens

Curated causal relations that act on it:
1. CDK5 (Cyclin-dependent kinase 5) up-regulates the activity of [this protein] by phosphorylation at Ser368 (PNPSTSAsPKKSPPP).
  Evidence (PMID 35443760; Homo sapiens): Cdk5 phosphorylation-induced [this protein] nuclear translocation promotes the death of dopaminergic neurons in Parkinson's disease. Moreover, the cyclin-dependent kinase 5 (Cdk5)-mediated phosphorylation of [this protein] at the Ser331 and Ser335 sites appears to be necessary for such nuclear translocation.
2. DYRK1A (Dual specificity tyrosine-phosphorylation-regulated kinase 1A) up-regulates the activity of [this protein] by phosphorylation.
  Evidence (PMID 22876196; Homo sapiens): This Minibrain/Dyrk1a kinase phosphorylates and activates the Silent information regulator 2/Sirtuin1 deacetylase, which in turn deacetylates and activates the FOXO transcription factor.
3. MYC (Myc proto-oncogene protein) increases the expression of [this protein] by transcriptional regulation (indirect).
  Evidence (PMID 23175188; Homo sapiens, pancreatic cancer cell): Here we demonstrated that the class III histone deacetylase [this protein] was upregulated by N-Myc in neuroblastoma cells and by c-Myc in pancreatic cancer cells, and that [this protein] enhanced N-Myc and c-Myc protein stability and promoted cancer cell proliferation.
4. MYCN (N-myc proto-oncogene protein) increases the expression of [this protein] by transcriptional regulation (indirect).
  Evidence (PMID 23175188; Homo sapiens, neuroblastoma cell): Here we demonstrated that the class III histone deacetylase [this protein] was upregulated by N-Myc in neuroblastoma cells and by c-Myc in pancreatic cancer cells, and that [this protein] enhanced N-Myc and c-Myc protein stability and promoted cancer cell proliferation.
5. ING1 (Inhibitor of growth protein 1) down-regulates the activity of [this protein] by binding.
  Evidence (PMID 14522900; Homo sapiens): We found that p33(ING1b) physically interacts with hSIR2, reverses its ability to induce the AFP promoter, and induces acetylation of p53 residues at Lys(373) and/or Lys(382).
6. CDK1 (Cyclin-dependent kinase 1) down-regulates [this protein] by phosphorylation at Ser368 (PNPSTSAsPKKSPPP).
  Evidence (PMID 17488717; Homo sapiens): Here, we demonstrate that [this protein] is phosphorylated both in vitro and in vivo on serine 368 by the cell-cycle regulator, cyclin-dependent kinase 1. Overexpression of [this protein] mediates a delay in cellular proliferation that is dependent on serine 368 phosphorylation.
7. CDK2 (Cyclin-dependent kinase 2) down-regulates [this protein] by phosphorylation at Ser368 (PNPSTSAsPKKSPPP); acting in CyclinE/CDK2.
  Evidence (PMID 18332217; Homo sapiens): We define ser-331 as the site phosphorylated by cyclin e-cdk2, cyclin a-cdk2, and p35-cdk5 both in vitro and in cells. Importantly, phosphorylation at ser-331 inhibits the catalytic activity of [this protein].
8. CyclinE/CDK2 (complex: CCNE2, CDK2) down-regulates [this protein] by phosphorylation at Ser368 (PNPSTSAsPKKSPPP).
  Evidence (PMID 18332217; Homo sapiens, neuron): We define ser-331 as the site phosphorylated by cyclin e-cdk2, cyclin a-cdk2, and p35-cdk5 both in vitro and in cells. Importantly, phosphorylation at ser-331 inhibits the catalytic activity of [this protein].
9. SRC (Proto-oncogene tyrosine-protein kinase Src) destabilizes [this protein] by phosphorylation at Tyr104 (RSPSTGLyDNLEKYH).
  Evidence (PMID 24996174; Homo sapiens, HEK-293 cell): In this study, we investigated the potential regulation of [this protein] function by c-Src. We found that the protein levels of [this protein] were decreased by c-Src, and subsequently rescued by the addition of a Src specific inhibitor, SU6656, or by siRNA-mediated knockdown of c-Src. The c-Src interacts with and phosphorylates [this protein] at Tyr104.
10. CDC14A (Dual specificity protein phosphatase CDC14A) acts, with unknown effect, on [this protein] by dephosphorylation at Ser368 (PNPSTSAsPKKSPPP).
  Evidence (PMID 17488717; Homo sapiens): Here, we demonstrate that [this protein] is phosphorylated both in vitro and in vivo on serine 368 by the cell-cycle regulator, cyclin-dependent kinase 1, and dephosphorylated by the phosphatases CDC14A and CDC14B. Overexpression of [this protein] mediates a delay in cellular proliferation that is dependent on serine 368 phosphorylation Additionally, we found that [this protein], like other Cdk1 targets, can be dephosphorylated by the phosphatases CDC14A and CDC14B. In contrast to a published report (8), we did not observe any degradation of [this protein] by the 26 S proteasome in response to CDC14B overexpression However, we cannot exclude the possibility that phosphorylation of serine 368 might affect the activity of [this protein] on other unidentified acetylated substrates.
11. CDC14B (Dual specificity protein phosphatase CDC14B) acts, with unknown effect, on [this protein] by dephosphorylation at Ser368 (PNPSTSAsPKKSPPP).
  Evidence (PMID 17488717; Homo sapiens): Here, we demonstrate that [this protein] is phosphorylated both in vitro and in vivo on serine 368 by the cell-cycle regulator, cyclin-dependent kinase 1, and dephosphorylated by the phosphatases CDC14A and CDC14B. Overexpression of [this protein] mediates a delay in cellular proliferation that is dependent on serine 368 phosphorylation Additionally, we found that [this protein], like other Cdk1 targets, can be dephosphorylated by the phosphatases CDC14A and CDC14B. In contrast to a published report (8), we did not observe any degradation of [this protein] by the 26 S proteasome in response to CDC14B overexpression However, we cannot exclude the possibility that phosphorylation of serine 368 might affect the activity of [this protein] on other unidentified acetylated substrates.

Regulated entity: SIRT2
Identifier: Q8IXJ6
Protein name: NAD-dependent protein deacetylase sirtuin-2